Biosynthesis of carotenoid in Enterobacteriaceae bacterium DC260

Organism: Enterobacteriaceae bacterium DC260 (NCBI taxon 338904)
Biosynthetic class: terpene
Locus: DQ090833.1
Annotation: completeness unknown, quality questionable.

Compounds
- carotenoid: C46H90O6, 738.6737 Da; SMILES C[C@H](CCCCC(C)CCC[C@@H](C)CCCC(C)CCC=C(C)C)CCC[C@H](C)CCC[C@H](C)CCCC(C)(C)O[C@@H]1[C@@H]([C@H]([C@@H]([C@H](O1)CO)O)O)O; database ids pubchem:446841

Genes, in cluster order
- crtE (AAZ73127.1): geranylgeranyl pyrophosphate synthase. predicted role: biosynthetic, additional
- crtX (AAZ73128.1): zeaxanthin glucosyl transferase. predicted role: biosynthetic, additional; domains Glyco_tran_28_C
- crtY (AAZ73129.1): lycopene cyclase. predicted role: biosynthetic; domains Lycopene_cycl
- crtI (AAZ73130.1): phytoene desaturase. predicted role: biosynthetic, additional
- crtB (AAZ73131.1): phytoene synthase. predicted role: biosynthetic; domains phytoene_synt
- crtZ (AAZ73132.1): beta-carotene hydroxylase

References: PMID 16332796